Organism: Mus musculus
Source: CORUM 5.0

Subunits:
1. Rsph1
2. Rsph3b
3. Rsph4a
4. Rsph9

Complex: Radial spoke head core complex